Presynaptic function of Kainate receptors

Organism: Homo sapiens
Source: Reactome R-HSA-500657; GO: chemical synaptic transmission (GO:0007268)

Kainate receptors in the presynaptic neuron are involved in modulating the release of neurotransmitters like glutamate and gamma amino butyric acid (GABA). This activity of Kainate receptors is independent of ionic fluxes through the channel. Homomeric kainate receptors containing GRIK3 are shown to be involved in this process. Kainate receptors in these neurons bind G-protein coupled receptors that activate phospholipase C which eventually triggers the release of Ca2+ from the intracellular stores. The released Ca2+ further initiates the fusion and release of vesicles containing the neurotransmitter.
References, PMID: 20007474

Part of: Activation of kainate receptors upon glutamate binding

Steps in order:

Step 1. GRIK3 homomer binds glutamate
Inputs: L-Glu [extracellular region] + GRIK 3 homomer [plasma membrane]
Outputs: GRIK3 homomer glutamate complex [plasma membrane]
Kainate receptors bind glutamate in the ligand binding domain in the extracellular, N terminal region.
Where:
  L-Glu = L-glutamate(1-)
  GRIK 3 homomer = complex of 4 GRIK3, 2 Cl-
  GRIK3 homomer glutamate complex = complex of L-Glu, GRIK 3 homomer
References, PMID: 19342380
Next: step 2

Step 2. Activation of GRIK3 homomer
Inputs: GRIK3 homomer glutamate complex + G-protein beta-gamma:PLC beta 1/2/3
Outputs: Kainate receptor-glutamate-Gprotein complex
Takes place in: plasma membrane
Catalyst: GRIK3 homomer glutamate complex, G protein-coupled receptor binding
Kainate receptor activation activates G protein coupled receptors involving the release of Ca2+ from the intracellular stores. This activity of Kainate receptors is independent of ionic influx and regulates both glutamate release by the pyramidal neurons and gama-aminobutyric acid release by the internuerons.
Where:
  G-protein beta-gamma:PLC beta 1/2/3 = complex of PLC-beta 1/2/3, G-protein beta-gamma complex
  PLC-beta 1/2/3 = any of PLCB1, PLCB2, PLCB3
  G-protein beta-gamma complex = complex of G-protein gamma subunit, GNB
  G-protein gamma subunit = any of GNG2, GNG3, GNG4, GNG5, GNG7, GNG8, GNGT2, GNG10, GNG11, GNG12, GNG13, GNGT1
  GNB = any of GNB1, GNB2, GNB3, GNB4, GNB5
  Kainate receptor-glutamate-Gprotein complex = complex of GRIK3 homomer glutamate complex, G-protein beta-gamma:PLC beta 1/2/3
References, PMID: 20007474

Members (21): GNB1, GNB2, GNB3, GNB4, GNB5, GNG10, GNG11, GNG12, GNG13, GNG2, GNG3, GNG4, GNG5, GNG7, GNG8, GNGT1, GNGT2, GRIK3, PLCB1, PLCB2, PLCB3